UDP-N-acetylmuramate dehydrogenase
EC 1.3.1.98
Class: Oxidoreductases > Acting on the CH-CH group of donors > With NAD+ or NADP+ as acceptor
Systematic name: UDP-N-acetyl-alpha-D-muramate:NADP+ oxidoreductase
Also called: MurB reductase; UDP-N-acetylenolpyruvoylglucosamine reductase; UDP-N-acetylglucosamine-enoylpyruvate reductase; UDP-GlcNAc-enoylpyruvate reductase; uridine diphosphoacetylpyruvoylglucosamine reductase; uridine diphospho-N-acetylglucosamine-enolpyruvate reductase; uridine-5'-diphospho-N-acetyl-2-amino-2-deoxy-3-O-lactylglucose:NADP-oxidoreductase

Reaction
UDP-N-acetyl-alpha-D-muramate + NADP+ = UDP-N-acetyl-3-O-(1-carboxyvinyl)-alpha-D-glucosamine + NADPH + H+

Reactions in KEGG
UDP-N-acetylmuramate + NAD+ <=> UDP-N-acetyl-3-(1-carboxyvinyl)-D-glucosamine + NADH + H+ (R03191)
UDP-N-acetylmuramate + NADP+ <=> UDP-N-acetyl-3-(1-carboxyvinyl)-D-glucosamine + NADPH + H+ (R03192)

Substrates
UDP-N-acetyl-alpha-D-muramate; NADP+

Products
UDP-N-acetyl-3-O-(1-carboxyvinyl)-alpha-D-glucosamine; NADPH; H+

Pathways
Amino sugar and nucleotide sugar metabolism (map00520)
Peptidoglycan biosynthesis (map00550)
Metabolic pathways (map01100)

Comment
A flavoprotein (FAD). NADH can to a lesser extent replace NADPH.

Orthologs
UDP-N-acetylmuramate dehydrogenase (murB, K00075): E. coli murB

History
EC 1.3.1.98 created 1976 as EC 1.1.1.158, modified 1983, modified 2002, transferred 2013 to EC 1.3.1.98

References
Taku A and Anwar RA. Biosynthesis of uridine diphospho-N-acetylmuramic acid. IV. Activation of uridine diphospho-N-acetylenolpyruvylglucosamine reductase by monovalent cations. J Biol Chem 248:4971-6 (1973) PMID:4717533
Taku A et al. Biosynthesis of uridine diphospho-N-acetylmuramic acid. 3. Purification and properties of uridine diphospho-N-acetylenolpyruvyl-glucosamine reductase. J Biol Chem 245:5012-6 (1970) PMID:4394163
van Heijenoort J. Recent advances in the formation of the bacterial peptidoglycan monomer unit. Nat Prod Rep 18:503-19 (2001) PMID:11699883
